sesterbrasiliatriene biosynthetic gene cluster (FunBGCs FBGC00417)

Organism: Penicillium brasilianum NBRC 6234
Core enzymes: chimeric TS

Genes, in cluster order
- PbSS (BBD05404.1; 732 aa, +): terpene synthase PbSS

References: PMID 28671289, doi:10.1002/chem.201702766